Organism: Homo sapiens
Assembly: Heteropentamer

Components:
1. CHRNA1 processed chain (Acetylcholine receptor subunit alpha, UniProt P02708-PRO_0000000305), 2 copies
2. CHRNB1 processed chain (Acetylcholine receptor subunit beta, UniProt P11230-PRO_0000000315), 1 copy
3. CHRNE processed chain (Acetylcholine receptor subunit epsilon, UniProt Q04844-PRO_0000000329), 1 copy
4. CHRND (Acetylcholine receptor subunit delta, UniProt Q07001), 1 copy

Ligands: Acetylcholine (CHEBI:15355); Nicotine (CHEBI:18723)
Disease: Congenital myasthenic syndrome [MONDO:0018940]: Causes general muscle weakness, especially respiratory and feeding problems.; Multiple pterygium syndrome [MONDO:0017415]: Causes either in utero lethality or severely disability due to multiple developmental defects.
PDB structures: 9dmg, 9dmh
EMDB maps: EMD-47003
Evidence: physical interaction evidence used in manual assertion (ECO:0000353); emdb:EMD-47005
References: PMID 15701510

Complex: Muscle-type nicotinic acetylcholine receptor complex, alpha1-beta1-delta-epsilon
Complex Portal accession: CPX-255
Also called: muscle-type nicotinic acetylcholine receptor; alpha1-beta1-delta-epsilon; muscle-type nicotinic cholinergic receptor complex (foetal extrajunctional); muscle-type nicotinic acetylcholine-gated receptor complex (foetal extrajunctional); muscle-type nicotinic acetylcholine-gated receptor-channel complex (foetal extrajunctional); muscle-type nicotinic acetylcholine-gated cation channel complex (foetal extrajunctional); ionotropic acetylcholine receptor complex (foetal extrajunctional); muscle-type nicotinic cholinergic receptor complex, alpha1-beta1-delta-epsilon; muscle-type nicotinic acetylcholine-gated ion channel complex (foetal extrajunctional); muscle-type nicotinic acetylcholine receptor complex (foetal extrajunctional)

A ligand-gated ion channel receptor complex that is sensitive to endogenous achetylcholine and exogenous nicotinic agents. Ligand binding causes a conformational change of the receptor resulting in the formation of a pore that is permeable to Na+ and/or Ca2+ (inward) and K+ (outward) thereby depolarising the neuron and ultimately producing muscle contractions. Mediates fast, short-lived synaptic transmission of neurotransmitters at the neuromuscular junction.

Properties: Consists of 5 subunits, 2x(alpha1), beta1, epsilon and delta subunits.alpha-epsilon and alpha-delta subunit interfaces form the ligand binding sites. The alpha subunit always supplies the ‘plus’-side of the ligand binding interface and determines ligand affinity whilst the other subunits supply the ‘minus’-binding side and determine ligand selectivity. The beta1 subunit can only occupy the 5th position and does not contribute to the ligand binding interfaces. Each subunit has four transmembrane domains and the transmembrane domains 2 line the channel influencing channel conductance and ion selectivity. Signal sequences guide cotranslational assembly in the ER membrane. Signal sequences guide cotranslational assembly in the ER membrane. Palmitoylation of cysteine residues during assembly influence cell-specific expression on the plasma membrane. N-linked, NH2-terminal glycosylation is required for insertion into the plasma membrane. Phosphorylation of the cytoplasmic loop regulates assembly, expression and function. The subunits for theses receptors are highlyy conserved from rays to human but experimental evidence only exists from two ray species (CPX-2187 & CPX-2635). MW ~290 kD for pentamer.

Gene Ontology: acetylcholine-gated cation channel activity (GO:0022848); nicotinic acetylcholine-gated receptor-channel complex (GO:0005892); acetylcholine binding (GO:0042166); acetylcholine receptor signaling pathway (GO:0095500)